Kynurenine pathway
Identification of Urine Metabolites as Biomarkers of Early Lyme Disease. Adoracion Pegalajar-Jurado, et al. Sci Rep. 2018;8:12204. PMC6093930, F3

Kynurenine pathway. Tryptophan catabolism via indoleamine 2,3-dioxygenase (IDO) is shown. The metabolites depicted in red are those that were evaluated in the directed analyses.
